Pathway figure: Cellular and bacterial profiles associated with oral epithelium-microbiota interactions
Paper: Cellular and bacterial profiles associated with oral epithelium-microbiota interactions. Jeffrey J. Mans, et al. Periodontol 2000. ;52(1):207-217. PMC3087601, F1
Automatic matches of the figure's words to Homo sapiens gene names (unchecked): MDM2, ATR, ATM, BUB3, SMAD4, SKP2, PCNA, CDK2, CDK7, CDC45, CDC6, MYT1

Caption: BRB Array Tools was used to generate probesets differentially regulated at the P<0.05 level of significance. The geometric mean signal intensity level for probesets passing this threshold were analyzed with Pathway Express software to populate known KEGG pathways according to transcriptional profiles obtained from GeneChip experiments. Nodes shown in red are transcriptionally induced in HIGK cells encountering wild-type A. actinomycetemcomitans compared to uninfected cells. Nodes shown in blue are transcriptionally repressed. Nodes in green are unchanged at the P<0.05 significance level.
